Organism: Arabidopsis thaliana
Source: GreenCells
Tissue: shoot apex

Markers from single-cell data (lncRNA) (13):
- STRG.9278
- ATHA_LNC000102
- STRG.6433
- ATHA_LNC000143
- STRG.10384
- STRG.2972
- STRG.10968
- STRG.15194
- ATHA_LNC000568
- AT1G29785 (ncRNA)
- STRG.6848
- STRG.5933
- AT1G04183 (ncRNA)

Cell type: Epidermis, shoot apex
